Gnrh1: innate immunity interactions
Curated in InnateDB. Organism: Mus musculus.

Gnrh1 interacts with Pbx1 (physical association; Gnrh1 dna). chromatin immunoprecipitation assay, neuron, hypothalamus, PMID 15138251
Pknox1 interacts with Gnrh1 (physical association; Gnrh1 dna). chromatin immunoprecipitation assay, neuron, hypothalamus, PMID 15138251